dTDP-beta-L-rhodinose (cpd09198) in ModelSEED biochemistry

formula C16H24N2O13P2, charge -2, mass 514.0; SMILES Cc1cn([C@H]2C[C@H](O)[C@@H](COP(=O)([O-])OP(=O)([O-])O[C@@H]3CC[C@H](O)[C@H](C)O3)O2)c(=O)[nH]c1=O; InChIKey ANSAJFYVUGUZQP-QEHJDLSMSA-L

Synonyms: dTDP-L-rhodinose

KEGG C12447; MetaCyc CPD-15766

Consumed in:
- Urdamycinone B + dTDP-beta-L-rhodinose <=> H+ + dTDP + 100-1 (rxn04494)
- 104-2 + dTDP-beta-D-olivose + dTDP-beta-L-rhodinose <=> 2 H+ + 2 dTDP + 124-1 (rxn04497)
- Urdamycinone F + dTDP-beta-D-olivose + 2 dTDP-beta-L-rhodinose <=> 3 H+ + 3 dTDP + Urdamycin F (rxn04499)
- Aquayamycin + dTDP-beta-L-rhodinose <=> H+ + dTDP + 100-2 (rxn04501)
- 100-2 + dTDP-beta-L-rhodinose <=> H+ + dTDP + Urdamycin G (rxn04502)
- dTDP-D-olivose + 104-2 + dTDP-beta-L-rhodinose <=> 2 H+ + 2 dTDP + 124-1 (rxn15634)
- dTDP-D-olivose + Urdamycinone F + 2 dTDP-beta-L-rhodinose <=> 3 H+ + 3 dTDP + Urdamycin F (rxn15635)
- dTDP-beta-L-rhodinose + Aclacinomycin S <=> H+ + dTDP + Aclacinomycin N (rxn46578)